Fc epsilon receptor (FCERI) signaling

Organism: Homo sapiens
Source: Reactome R-HSA-2454202; GO: Fc-epsilon receptor signaling pathway (GO:0038095)

Parent pathway: Innate Immune System
Contains the pathways:
- Role of LAT2/NTAL/LAB on calcium mobilization
- FCERI mediated MAPK activation
- FCERI mediated Ca+2 mobilization
- FCERI mediated NF-kB activation

Mast cells (MC) are distributed in tissues throughout the human body and have long been recognized as key cells of type I hypersensitivity reactions. They also play important roles in inflammatory and immediate allergic reactions. Activation through FCERI-bound antigen-specific IgE causes release of potent inflammatory mediators, such as histamine, proteases, chemotactic factors, cytokines and metabolites of arachidonic acid that act on the vasculature, smooth muscle, connective tissue, mucous glands and inflammatory cells (Borish & Joseph 1992, Amin 2012, Metcalfe et al. 1993). FCERI is a multimeric cell-surface receptor that binds the Fc fragment of IgE with high affinity. On mast cells and basophils FCERI exists as a tetrameric complex consisting of one alpha-chain, one beta-chain, and two disulfide-bonded gamma-chains, and on dendritic cells, Langerhans cells, macrophages, and eosinophils it exists as a trimeric complex with one alpha-chain and two disulfide-bonded gamma-chains (Wu 2011, Kraft & Kinet 2007). FCERI signaling in mast cells includes a network of signaling molecules and adaptor proteins. These molecules coordinate ultimately leading to effects on degranulation, eicosanoid production, and cytokine and chemokine production and cell migration and adhesion, growth and survival.
The first step in FCERI signaling is the phosphorylation of the tyrosine residues in the ITAM of both the beta and the gamma subunits of the FCERI by LYN, which is bound to the FCERI beta-chain. The phosphorylated ITAM then recruits the protein tyrosine kinase SYK (spleen tyrosine kinase) which then phosphorylates the adaptor protein LAT. Phosphorylated LAT (linker for activation of T cells) acts as a scaffolding protein and recruits other cytosolic adaptor molecules GRB2 (growth-factor-receptor-bound protein 2), GADS (GRB2-related adaptor protein), SHC (SRC homology 2 (SH2)-domain-containing transforming protein C) and SLP76 (SH2-domain-containing leukocyte protein of 76 kDa), as well as the exchange factors and adaptor molecules VAV and SOS (son of sevenless homologue), and the signalling enzyme phospholipase C gamma1 (PLC-gamma1). Tyrosoine phosphorylation of enzymes and adaptors, including VAV, SHC GRB2 and SOS stimulate small GTPases such as RAC, RAS and RAF. These pathways lead to activation of the ERK, JNK and p38 MAP kinases, histamine release and cytokine production. FCERI activation also triggers the phosphorylation of PLC-gamma which upon membrane localisation hydrolyse PIP2 to form IP3 and 1,2-diacylglycerol (DAG) - second messengers that release Ca2+ from internal stores and activate PKC, respectively. Degranulation or histamine release follows the activation of PLC-gamma and protein kinase C (PKC) and the increased mobilization of calcium (Ca2+). Receptor aggregation also results in the phosphorylation of adaptor protein NTAL/LAT2 which then recruits GAB2. PI3K associates with phosphorylated GAB2 and catalyses the formation of PIP3 in the membrane, which attracts many PH domain proteins like BTK, PLC-gamma, AKT and PDK. PI3K mediated activation of AKT then regulate the mast cell proliferation, development and survival (Gu et al. 2001).
Evidence (PubMed): 21799019, 22112783, 14630197, 15099567, 9354811, 11449275

Steps, following the curated links (steps without a link are placed after those that make their inputs):

1. IgE binds FCERI
Immunoglobulin-E (IgE)-mediated allergic responses require the binding of the IgE antibody to its high-affinity receptor, Fc epsilonRI (FCERI). Binding of one receptor blocks the binding of a second receptor. After this antigens can bind and crosslink IgE molecules held at the cell surface by FCERI (Garman et al. 2000).
Equation: FCERI [plasma membrane] + IgE [extracellular region] -> FCERI:IgE [plasma membrane]
Where:
  FCERI = complex of FCER1A, FCERIG dimer, MS4A2
  FCERIG dimer = complex of 2 FCER1G
  IgE = complex of IgE Heavy Chain, Ig Antibody Light Chain
  IgE Heavy Chain = complex of Ig Heavy Chain V Region, IGHE
  Ig Heavy Chain V Region = any of IgH heavy chain V-III region VH26 precursor (IGHV3-23), IGHV7-81(1-?), IGHV(1-?), Ig heavy chain V-I region EU (IGHV1-69), Ig heavy chain V-I region HG3 (IGHV1-46), Ig heavy chain V-II region MCE (IGHV2-5), Ig heavy chain V-II region NEWM (IGHV4-59), Ig heavy chain V-II region OU (IGHV2-70), Ig heavy chain V-II region WAH (IGHV4-39), Ig heavy chain V-III region BRO (IGHV3-13), Ig heavy chain V-III region BUT (IGHV3-53), Ig heavy chain V-III region CAM (IGHV3-30), Ig heavy chain V-III region DOB (IGHV3-9), Ig heavy chain V-III region JON (IGHV3-7), Ig heavy chain V-III region KOL (IGHV3-33), Ig heavy chain V-III region TRO (IGHV3-11), Ig heavy chain V-III region WEA (IGHV3-48), Ig heavy chain V-II region ARH-77 (IGHV4-34), IGHV1-2
  Ig Antibody Light Chain = any of Ig Kappa, Ig Lambda
  Ig Kappa = complex of Ig Kappa Light Chain V Region, IGKC
  Ig Kappa Light Chain V Region = any of IGKV4-1, IGKV1-5, IGLV(23-?), IGKV A18 (IGKV2-29), Ig kappa chain V region EV15 (IGKV5-2), Ig kappa chain V-I region AG (IGKV1D-33), Ig kappa chain V-I region AU (IGKV1D-33), Ig kappa chain V-I region BAN (IGKV1-16), Ig kappa chain V-I region DEE (IGKV1D-39), Ig kappa chain V-I region Daudi (IGKV1D-39), Ig kappa chain V-I region Gal (IGKV1-17), Ig kappa chain V-I region HK101 (IGKV1D-16), Ig kappa chain V-I region Wes (IGKV1D-12), Ig kappa chain V-II region Cum (IGKV2D-40), Ig kappa chain V-II region FR (IGKV2D-28), Ig kappa chain V-II region RPMI 6410 (IGKV2-30), Ig kappa chain V-III region B6 (IGKV3-20), Ig kappa chain V-III region POM (IGKV3-15), Ig kappa chain V-III region VG (IGKV3-11), IGHV1-2, IGKV1-12, IGKV2-28 (IGKV2D-28), IGKV2D-30, IGKV3D-20
  Ig Lambda = complex of Ig Lambda C region, Ig Lambda Light Chain V Region
  Ig Lambda C region = any of IGLC1, IGLC2, IGLC3, IGLC6, IGLC7
  Ig Lambda Light Chain V Region = any of IGLV8-61(1-?), IGLV4-3, IGLV1-36(1-?), IGLV2-18(1-?), IGLV2-33(1-?), IGLV3-16(1-?), IGLV5-37(1-?), IGLV1-40(1-?), IGLV1-44(1-?), IGLV3-22(1-?), IGLV7-43(1-?), IGLV5-45(1-?), IGLV4-60(1-?), IGLV10-54(1-?), IGLV2-11(1-?), IGLV2-23(1-?), IGLV3-25(1-?), IGLV3-27(1-?), IGLV3-12(1-?), IGLV7-46(1-?), IGLV11-55(1-?), IGLV4-69(1-?), Ig lambda chain V region 4A (IGLV7-43), Ig lambda chain V-I region HA (IGLV1-47), Ig lambda chain V-I region NEW (IGLV1-51), Ig lambda chain V-I region NEWM (IGLV1-40), Ig lambda chain V-I region VOR (IGLV1-44), Ig lambda chain V-II region BOH (IGLV2-11), Ig lambda chain V-II region MGC (IGLV2-8), Ig lambda chain V-II region NEI (IGLV2-23), Ig lambda chain V-II region TOG (IGLV2-14), Ig lambda chain V-III region LOI (IGLV3-21), Ig lambda chain V-III region SH (IGLV3-19), Ig lambda chain V-IV region Bau (IGLV3-1), Ig lambda chain V-IV region Hil (IGLV3-25), Ig lambda chain V-IV region Kern (IGLV3-27), Ig lambda chain V-VI region AR (IGLV6-57)
  FCERI:IgE = complex of FCERI, IgE
Evidence (PubMed): 10917520
Next: step 2

2. Allergen dependent IgE bound FCERI aggregation
FCERI is primarily expressed on mast cells and basophils as a tetrameric complex comprising an IgE-binding alpha subunit, a signal amplifying membrane-tetraspanning beta subunit, and a disulfide-linked gamma chain dimer that provides the receptor its signaling competence (Blank & Rivera 2004). In the absence of an antigen or allergen, FCERI receptor binds to monomeric IgE antibodies, and thus the receptor adopts the antigenic specificity of the prevalent IgE repertoire (Garman et al. 2000). Mast cell activation is initiated when multivalent antigen crosslinks the IgE bound to the high-affinity FCERI, thereby aggregating FCERI (Siraganian 2003). Antigen driven aggregation of FCERI then elicits intracellular signals that result in mast cell exocytosis.
Equation: 5 FCERI:IgE [plasma membrane] + Allergen [extracellular region] -> FCERI:IgE:Allergen aggregate [plasma membrane]
Where:
  FCERI:IgE:Allergen aggregate = complex of Allergen, FCERI:IgE aggregate
Evidence (PubMed): 17498065, 10917520, 14630197, 15099567
Next: step 4

3. Autophosphorylation of LYN kinase
LYN localized in lipid rafts undergoes an intermolecular autophosphorylation at tyrosine 397. This residue is present in the activation loop, and its phosphorylation promotes LYN kinase activity.
Equation: LYN [plasma membrane] + ATP [cytosol] -> ADP [cytosol] + p-Y397-LYN [plasma membrane]
Enzyme or catalyst: LYN [plasma membrane], protein tyrosine kinase activity (EC 2.7.10.2)
Where:
  p-Y397-LYN: with O4'-phospho-L-tyrosine at 397
Evidence (PubMed): 9477973
Next: step 4

4. Phosphorylation of beta and gamma subunits by LYN
Upon FCGRI-IgE aggregation, LYN kinase phosphorylates the tyrosine residues within the ITAM (immunoreceptor tyrosine-based activation motifs) of both the beta and gamma subunits. The detailed mechanism of the initial engagement of LYN kinase and FCERI is incompletely understood, but two different models have been proposed. One model postulates that a small fraction of LYN is constitutively bound to beta subunit of FCERI prior to activation. Aggregation of FCERI facilitates the transphosphorylation of one FCERI by LYN bound to a juxtaposed receptor (Vonakis et al. 1997, Draber & Draberova 2002). Alternative model postulates that LYN is observed in lipid rafts enriched in glycosphingolipids, cholesterol, and glycosylphosphatidylinositol-anchored proteins and upon aggregation, FCERI rapidly translocates into lipid rafts, where it is phosphorylated by LYN kinase. Either the association of LYN or FCERI or both with lipid rafts is important for initiating this phosphorylation process (Young et al. 2003, Kovarova et al. 2002, Draber & Draberova 2002).
Beta subunit ITAM differs from canonical ITAMs in two ways; the spacing between the two canonical tyrosines harbours a third tyrosine, and it is one amino acid shorter than in canonical ITAMs, thus making it unfit to bind and recruit Syk. Among the three tyrosine residues (Y219, Y225 and Y229), Y219 may play a predominant role in beta chain function and LYN recruitment. Mutation of this tyrosine would decrease substantially LYN association and subsequent phosphorylation of Y225 and Y229. This would result in decreased gamma phosphorylation and decreased SYK recruitment and activation (On et al. 2004).
Equation: FCERI:IgE:Allergen aggregate [plasma membrane] + p-Y397-LYN [plasma membrane] + 5 ATP [cytosol] -> Allergen:p-LYN:p-FCERI:IgE aggregate [plasma membrane] + 5 ADP [cytosol]
Enzyme or catalyst: p-Y397-LYN [plasma membrane], protein tyrosine kinase activity (EC 2.7.10.2)
Where:
  Allergen:p-LYN:p-FCERI:IgE aggregate = complex of p-LYN:p-FCERI:IgE aggregate, Allergen
  p-LYN:p-FCERI:IgE aggregate = complex of p-FCERI aggregate, IgE, p-Y397-LYN
Evidence (PubMed): 12670955, 12217391, 9295361, 11713268, 7526393
Next: step 5

5. Recruitment of SYK to p-FCERI gamma subunit
Tyrosine phosphorylated ITAM in FCERI gamma subunit serves as docking site for SYK (spleen tyrosine kinases), whereas the beta-subunit ITAM has an extra tyrosine and is shorter than canonical ITAM which makes it unfit to bind SYK. Association of SYK to FCERI gamma-subunit disrupts the COOH-terminal-SH2 interdomain interaction of SYK causing a conformational change opening the molecule leading to its activation (Siraganian et al. 2010, de Castro et al. 2010).
Equation: Allergen:p-LYN:p-FCERI:IgE aggregate [plasma membrane] + SYK [cytosol] -> Clustered p:LYN:p-FCERI:IgE:allergen:SYK [plasma membrane]
Where:
  Clustered p:LYN:p-FCERI:IgE:allergen:SYK = complex of Allergen:p-LYN:p-FCERI:IgE aggregate, SYK
Evidence (PubMed): 8071371, 20696166, 20554527, 8910399, 7528327
Next: step 6

6. Phosphorylation of SYK
Multiple sites of phosphorylation are known to exist in SYK, which both regulate its activity and also serve as docking sites for other proteins. Some of these sites include Y131 of interdomain A, Y323, Y348, and Y352 of interdomain B, and Y525 and Y526 within the activation loop of the kinase domain and Y630 in the C-terminus (Zhang et al. 2002, Lupher et al. 1998, Furlong et al. 1997). Phosphorylation of these tyrosine residues disrupts autoinhibitory interactions and results in kinase activation even in the absence of phosphorylated ITAM tyrosines (Tsang et al. 2008). SYK is primarily phosphorylated by Src family kinases and this acts as an initiating trigger by generating few molecules of activated SYK which are then involved in major SYK autophosphorylation (Hillal et al. 1997).
Equation: 6 ATP [cytosol] + Clustered p:LYN:p-FCERI:IgE:allergen:SYK [plasma membrane] -> 6 ADP [cytosol] + Clustered p:LYN:p-FCERI:IgE:allergen:p-6Y-SYK [plasma membrane]
Enzyme or catalyst: Clustered p:LYN:p-FCERI:IgE:allergen:SYK [plasma membrane], protein tyrosine kinase activity (active unit: SYK/p-LYN) (EC 2.7.10.2)
Where:
  Clustered p:LYN:p-FCERI:IgE:allergen:p-6Y-SYK = complex of Allergen:p-LYN:p-FCERI:IgE aggregate, p-6Y-SYK
  p-6Y-SYK: with O4'-phospho-L-tyrosine at 348, O4'-phospho-L-tyrosine at 352, O4'-phospho-L-tyrosine at 525, O4'-phospho-L-tyrosine at 526, O4'-phospho-L-tyrosine at 131, O4'-phospho-L-tyrosine at 323
Evidence (PubMed): 9857068, 9050880, 12417718, 9042338, 18818202
Follows, from another pathway: Recruitment of SYK to phosphorylated ITAMs (in FCGR activation)
Next: step 7
Leads on, in another pathway, to: Phosphorylation of NTAL by p-SYK/Lyn (in Role of LAT2/NTAL/LAB on calcium mobilization)

7. Phosphorylation of LAT by p-SYK
LAT is palmitoylated and membrane-associated adaptor protein. It rapidly becomes tyrosine-phosphorylated upon receptor engagement. LAT has nine conserved tyrosine residues of which five have been shown to undergo phosphorylation (Y127, Y132, Y171, Y191 and Y226). Src family kinases, SYK and ZAP-70 efficiently phosphorylate LAT on these tyrosine residues (Jiang & Cheng 2007, Paz et al. 2001). Phosphorylation of LAT creates binding sites for the Src homology 2 (SH2) domain proteins PLC-gamma1, GRB2 and GADS, which indirectly bind SOS, VAV, SLP-76 and ITK (Wange 2000).
Equation: LAT-2 [plasma membrane] + 5 ATP [cytosol] -> 5 ADP [cytosol] + p-5Y-LAT-2 [plasma membrane]
Enzyme or catalyst: Clustered p:LYN:p-FCERI:IgE:allergen:p-6Y-SYK [plasma membrane], protein tyrosine kinase activity (active unit: p-6Y-SYK) (EC 2.7.10.2)
Where:
  p-5Y-LAT-2: with O4'-phospho-L-tyrosine at 127, O4'-phospho-L-tyrosine at 132, O4'-phospho-L-tyrosine at 171, O4'-phospho-L-tyrosine at 191, O4'-phospho-L-tyrosine at 226
Evidence (PubMed): 11368773, 16938345, 10072481, 11752630

8. IgE binds omalizumab
When bound to the high-affinity IgE receptor (FCERI), IgE acts as an environmental sensor that detects allergens and induces allergic responses from the cell's interior. Omalizumab is a monoclonal antibody that binds free IgE preventing it from binding to FCERI. Moreover, reduction of free IgE concentrations reduce FCERI expression level. Omalizumab is approved for the treatment of patients with severe allergic asthma. Use of omalizumab is associated with several side effects, including injection site reactions, viral and upper respiratory tract infections, headache, sinusitis, and pharyngitis. The main severe adverse effect is anaphylactic shock, with a rate of occurrence of 1 to 2 patients per 1,000 (Davydov 2005, Arm et al. 2014).
Equation: IGE25 (6890) + IgE -> IgE:omalizumab
Compartment: extracellular region
Where:
  IgE:omalizumab = complex of IGE25 (6890), IgE
Evidence (PubMed): 15686303, 25200415

Participating genes (sub-pathways included) (195): 6890, ADRM1, AHCYL1, BCL10, BTK, BTRC, CALM1, CARD11, CDC34, CHUK, CUL1, FBXW11, FCER1A, FCER1G, FOS, FYN, GAB2, GRAP2, GRB2, HRAS, IGHE, IGHV, IGHV1-2, IGHV1-46, IGHV1-69, IGHV2-5, IGHV2-70, IGHV3-11, IGHV3-13, IGHV3-23, IGHV3-30, IGHV3-33, IGHV3-48, IGHV3-53, IGHV3-7, IGHV3-9, IGHV4-34, IGHV4-39, IGHV4-59, IGHV7-81, IGKC, IGKV1-12, IGKV1-16, IGKV1-17, IGKV1-5, IGKV1D-12, IGKV1D-16, IGKV1D-33, IGKV1D-39, IGKV2-29, IGKV2-30, IGKV2D-28, IGKV2D-30, IGKV2D-40, IGKV3-11, IGKV3-15, IGKV3-20, IGKV3D-20, IGKV4-1, IGKV5-2, IGLC1, IGLC2, IGLC3, IGLC6, IGLC7, IGLV, IGLV1-36, IGLV1-40, IGLV1-44, IGLV1-47, IGLV1-51, IGLV10-54, IGLV11-55, IGLV2-11, IGLV2-14, IGLV2-18, IGLV2-23, IGLV2-33, IGLV2-8, IGLV3-1, IGLV3-12, IGLV3-16, IGLV3-19, IGLV3-21, IGLV3-22, IGLV3-25, IGLV3-27, IGLV4-3, IGLV4-60, IGLV4-69, IGLV5-37, IGLV5-45, IGLV6-57, IGLV7-43, IGLV7-46, IGLV8-61, IKBKB, IKBKG, ITK, ITPR1, ITPR2, ITPR3, JUN, KRAS, LAT, LAT2, LCP2, LYN, MALT1, MAP2K4, MAP2K7, MAP3K1, MAP3K7, MAPK1, MAPK10, MAPK3, MAPK8, MAPK9, MS4A2, NFATC1, NFATC2, NFATC3, NFKB1, NFKBIA, NRAS, PAK1, PAK2, PDPK1, PIK3CA, PIK3CB, PIK3R1, PIK3R2, PLCG1, PLCG2, PPP3CA, PPP3CB, PPP3R1, PRKCQ, PSMA1, PSMA2, PSMA3, PSMA4, PSMA5, PSMA6, PSMA7, PSMB1, PSMB2, PSMB3, PSMB4, PSMB5, PSMB6, PSMB7, PSMC1, PSMC2, PSMC3, PSMC4, PSMC5, PSMC6, PSMD1, PSMD11, PSMD12, PSMD13, PSMD14, PSMD2, PSMD3, PSMD6, PSMD7, PSMD8, RAC1, RASGRP1, RASGRP2, RASGRP4, RELA, RPS27A, SEM1, SHC1, SKP1, SOS1, SYK, TAB1, TAB2, TAB3, TEC, TRAF6, TXK, UBA52, UBB, UBC, UBE2D1, UBE2D2, UBE2N, UBE2V1, VAV1, VAV2, VAV3